Antitumor mechanisms of ivermectin
The multitargeted drug ivermectin: from an antiparasitic agent to a repositioned cancer drug. Mandy Juarez, et al. Am J Cancer Res. 2018;8(2):317-331. PMC5835698, Figure 2

Antitumor mechanisms of ivermectin. 1. Ivermectin inhibits the P-glycoprotein pump, that induces a multidrug phenotype in the cancer cell. 2. Ivermectin acts as an ionophore and up-regulates chloride channels to generate apoptosis and osmotic cell death. 3. By decreasing the function of the mitochondrial complex I, ivermectin limits the electronic movement in the oxidative phosphorylation pathway that stimulates oxygen consumption rate to generate ATP for the cell. Concomitantly there is a reduction in the phosphorylation levels of Akt, impacting in the mitochondrial biogenesis process. Furthermore, alterations in the mitochondrial machinery are related with increased levels of reactive oxygen species that damage DNA. 4. Ivermectin induces ICD through the stimulation of an ATP- and HMGB1-enriched microenvironment, which promotes inflammation. This drug also increases ATP sensitivity and calcium signals in P2X membranal receptors, particularly P2X4 and P2X7, to induce ATP-dependent immune responses. 5. Ivermectin promotes the poly-ubiquitination of the kinase PAK1, which directs it to degradation in the proteasome. Defective PAK1, in turn, inhibits the Akt/mTOR pathway. At the same time, ivermectin stimulates the expression of Beclin1 and Atg5, both related with induction of autophagy and reduces the function of the negative regulator of apoptosis Bcl-2. Together, this generates autophagy and apoptosis. 6. Ivermectin represses AXIN2, LGR5 and ASCL2, all of them positive regulators of WNT-TCF while promotes the repressor of the WNT signaling FILIP1L. Concomitantly, ivermectin promotes the expression of several IFN-related genes, such as IFIT1, IFIT2, IF144, ISG20, IRF9 and OASL. 7. Ivermectin modifies the epigenetic signature and the self-renewal activity in the malignant cell due to its ability to mimic the SIN3-interaction that binds to the PAH2 motif of the cancer-associated deregulators SIN3A and SIN3B. SIN3A naturally induces NANOG and SOX2, which are stimulants of stem cell pluripotency. 8. Ivermectin limits the function of the RNA helicases NS3 and DDX23, both of which are related with ribosome biogenesis and post-transcriptional modifications, as well as with mRNA degradation. DDX23 acts as a promoter of miR-21, which is a well-recognized stimulator of tumor progression. 9. Ivermectin inhibitis preferentially the CSC population and up-regulates pluripotency and self-renewal genes NANOG, SOX2 and OCT4. IVM: ivermectin; ATP: adenosine triphosphate; OCR: oxygen consumption rate; ROS: reactive oxygen species.

Automatic matches of the figure's words to Homo sapiens gene names (unchecked): APC, AXIN2, ATG5, ISG20, IFIT1, LGR5, IRF9, IFIT2, ASCC2, OASL, FILIP1L, HMGB1, PAK1, CTNNB1, MTOR, DDX23, CD44, NANOG, SOX2, CD24
